SynGO synapse annotation of Rps27
Organism: Mus musculus
Type: Gene Ontology causal activity model
Rationale: See row 555 of Supplemental Table S1.. Experimental description: Title: "Comparative Study of Human and Mouse Postsynaptic Proteomes Finds High Compositional Conservation and Abundance Differences for Key Synaptic Proteins"

Annotated activities:
1. activity of Rps27 [PMID 23071613]
   occurs in: synapse (part of cerebral cortex) [PMID 23071613]

Gene products: Rps27